Regulated operon: yfnB
Organism: Bacillus subtilis 168
Source: DBTBS 4.1

Genes
Genes Synonyms Direction Genome position Function COG ID
yfnB
- 804657..805364 COG1011R

Operon evidence: Northern blotting
Reference: BSORF, Genbank D86418

Promoters

No Data

Terminator

Terminator sequence Absolute position Position from stop codon Free energy [kcal/mol] Downstream of
GAAAATACCGTCAGCTGCTAATCAGGCTGACGGTATTTCTTTCATAAGAA
     >>>>>>>>>>>        <<<<<<<<<<<
804643..804672
-15..14
-22.2
yfnB
